Immune System Model (SBML model, repository sybila/biodivine-boolean-models) (part 2 of 3)

Publication: PMID 22871178

- Cell_Macrophage_IAV [cytosol]: symbol S_124; initial 0; levels 0-1
- Cell_Macrophage_Helminth [cytosol]: symbol S_125; initial 0; levels 0-1. Macrophage activation occurs in response to products derived from or associated with parasitic infections, and promotes antiparasitic functionalities as well as those involved in tissue repair and remodeling
- Cell_Hepatocytes_Healthy [cytosol]: symbol S_126; initial 0; levels 0-1
- Cell_Th1_HPV [cytosol]: symbol S_127; initial 0; levels 0-1
- Cell_pDendritic_HIV [cytosol]: symbol S_128; initial 0; levels 0-1
- Cell_Th17_IAV [cytosol]: symbol S_129; initial 0; levels 0-1
- Apoptosis_Neutrophil_Mtb [cytosol]: symbol S_130; initial 0; levels 0-1. Two different forms of death are commonly observed when Mycobacterium tuberculosis (Mtb)-infected macrophages die: (i) necrosis, a death modality defined by cell lysis and (ii) apoptosis, a form of death that maintains an intact plasma membrane. Necrosis is a mechanism used by bacteria to exit the macrophage, evade host defenses, and spread. In contrast, apoptosis of infected macrophages is associated with diminished pathogen viability. Apoptosis occurs when tumor necrosis factor activates the extrinsic death domain pathway, leading to caspase-8 activation.
- M_CSF [cytosol]: symbol S_131; initial 0; levels 0-1. The colony-stimulating factors (CSFs) are a group of cytokines central to the hematopoiesis of blood cells, the modulation of their functional responses, as well as the maintenance of homeostasis and overall immune competence. This group consists of the macrophage-CSF (M-CSF), granulocyte-CSF (G-CSF), granulocyte/macrophage-CSF (GM-CSF), and multi-CSF (IL-3). M-CSF and G-CSF are relatively lineage-specific, having a role in the proliferation, differentiation, and survival of macrophages, neutrophils, and their precursors.
- Merozoites_PF [cytosol]: symbol S_132; initial 0; levels 0-1. plasmodium replication in erythrocytes release of merozoites into the bloodstream, which initiates the asexual parasite multiplication stage
- Cell_Th1_PF [cytosol]: symbol S_133; initial 0; levels 0-1
- IL17F [cytosol]: symbol S_134; initial 0; levels 0-1. IL-17A and IL-17F both mobilize neutrophils partly through granulopoeisis and CXC chemokine induction, as well as increased survival locally. IL-17A and IL-17F production by T lymphocytes is regulated by IL-23 independent of T cell receptor activation. Increasing evidence shows that IL-17 family members play an active role in inflammatory diseases, autoimmune diseases, and cancer. This places IL-17 family members and their receptors as potential targets for future pharmacotherapy.
- Cell_Mast [cytosol]: symbol S_135; initial 0; levels 0-1. In the presence of the mast cell survival factor SCF, mature human mast cells produce predominantly proinflammatory cytokines, whereas in the presence of SCF and IL-4, mast cells produce not only proinflammatory but also Th2 cytokines. Human mast cells originated from multipotential hematopoietic progenitors in bone marrow (BM). Mast cells act as central effector and regulatory cells in many inflammatory disorders, including T helper 1 (TH1)-mediated inflammations such as autoimmunity and TH2-mediated inflammations such as allergy and parasite infections. One characteristic for mast cell-media
- Param_HealthyState10 [cytosol]: symbol S_136; initial 0; levels 0-1. Dummy node for healthy state.
- Cell_NKT_Resting [cytosol]: symbol S_137; initial 0; levels 0-1
- Cell_B_PF [cytosol]: symbol S_138; initial 0; levels 0-1. Activated B cells proliferate and differentiate into antibody-producing cells, long-lived plasma cells after immunization or infection. B cells has both MHC I and MHC II on its surface.
- IFNa [cytosol]: symbol S_139; initial 0; levels 0-1
- Cell_Dendritic_CandidaAlbicans [cytosol]: symbol S_140; initial 0; levels 0-1. Dendritic cells (DCs) are specialized antigen presenting cells (APCs) that play a central role in immune defense against pathogens, serving as a critical conduit between the innate and adaptive immune responses. DCs are vital for the initiation of adaptive T-cell-mediated immune protection against C. albicans.
- IL21 [cytosol]: symbol S_141; initial 0; levels 0-1. IL-21 is strongly linked with inflammation and autoimmunity. IL-21 drives inflammation by promoting the expansion and survival of lymphocytes. Interleukin-21 is an IL-2 family cytokine produced by activated T cells to regulate immune responses Interleukin 21 [Homo sapiens (human)] UniProt ID: Q9HBE4
- IL18 [cytosol]: symbol S_143; initial 0; levels 0-1. Interleukin 18 [Homo sapiens(human)] UniProt ID: Q14116 IL-18 is produced by many cell types, such as Kupffer cells, keratinocytes, macrophages, dendritic cells, and activated T cells stimulated by LPS. It is an important regulator of both innate and acquired immune responses. IL-18 plays a central role in rheumatoid arthritis since the T cells and macrophages that invade the synovial. Interleukin-18 (IL-18) is a proinflammatory cytokine that belongs to the IL-1 cytokine family, due to its structure, receptor family and signal transduction pathways. Similarly to IL-1β, IL-18 is synthesized as
- Cell_Dendritic_Leishmania [cytosol]: symbol S_144; initial 0; levels 0-1. Monocytes infiltrate the site of infection and differentiate into dendritic cells (DCs). DCs become infected but fail to become activated, whereas local uninfected DCs upregulate major histocompatibility complex class II (MHC class II). Macrophages are also infected by the parasites. Uninfected DCs may pick up dead parasites or leishmanial antigen and become the critical antigen-presenting cells (APCs). CD4+ T cells are then activated and differentiate into T helper (TH1) cells, which produce interferon-γ (IFNγ), and this promotes parasite killing by infected cells and also further promotes th
- Param_HealthyState7 [cytosol]: symbol S_145; initial 0; levels 0-1. Dummy node for healthy state.
- DaughterCells_CandidaAlbicans [cytosol]: symbol S_147; initial 0; levels 0-1. cell Division
- Vascular_Leakage_EBOV [cytosol]: symbol S_148; initial 0; levels 0-1
- Adult_Helminth [cytosol]: symbol S_149; initial 0; levels 0-1. The adult worm lives in the intestine, and the female produces eggs that pass out with the feces, and the larvae within the eggs develop to the infective stage in soil. Humans become infected when food contaminated with infective eggs is eaten and the larvae emerge in the intestine. The worms do not mature immediately but migrate around the body, reaching the lungs, from which they are coughed up and swallowed and then develop into adults in the intestine.
- Cell_pDendritic [cytosol]: symbol S_150; initial 0; levels 0-1
- O2 [cytosol]: symbol S_151; initial 0; levels 0-1
- Cell_B_EBOV [cytosol]: symbol S_152; initial 0; levels 0-1. Activated B cells proliferate and differentiate into antibody-producing cells, long-lived plasma cells after immunization or infection. B cells has both MHC I and MHC II on its surface.
- PV_HIV [cytosol]: symbol S_153; initial 0; levels 0-1
- Rep_Mtb [cytosol]: symbol S_154; initial 0; levels 0-1. Replication of Mtb
- Cell_CD8_Naive [cytosol]: symbol S_155; initial 0; levels 0-1. CD8 CTL cells are essential for protection against viruses, intracellular bacteria infection and tumor cells.
- IL2 [cytosol]: symbol S_156; initial 0; levels 0-1. Interleukin-2 (IL-2) is a pleiotropic cytokine that drives T-cell growth, augments NK cytolytic activity, induces the differentiation of regulatory T cells, and mediates activation-induced cell death.
- TNFa [cytosol]: symbol S_159; initial 0; levels 0-1. Tumor necrosis factor (TNF, tumor necrosis factor alpha, TNFα, cachexin, or cachectin) is a cell signaling protein (cytokine) involved in systemic inflammation and is one of the cytokines that make up the acute phase reaction. It is produced chiefly by activated macrophages, although it can be produced by many other cell types such as CD4+ lymphocytes, NK cells, neutrophils, mast cells, eosinophils
- Cell_CD8_Mtb [cytosol]: symbol S_160; initial 0; levels 0-1. CD8 CTL cells are essential for protection against viruses, intracellular bacteria infection and tumor cells.
- Cell_CD8_Leishmania [cytosol]: symbol S_161; initial 0; levels 0-1. CD8 CTL cells are essential for protection against viruses, intracellular bacteria infection and tumor cells.
- Param_HealthyState1 [cytosol]: symbol S_162; initial 0; levels 0-1. Dummy node for healthy state.
- Cell_CD8_IAV [cytosol]: symbol S_163; initial 0; levels 0-1. CD8 CTL cells are essential for protection against viruses, intracellular bacteria infection and tumor cells.
- Cell_CD8_PF [cytosol]: symbol S_164; initial 0; levels 0-1. CD8 CTL cells are essential for protection against viruses, intracellular bacteria infection and tumor cells.

Logical rules
- Cell_Th1_Leishmania [cytosol]: level 1 if S_49 = 1 and S_123 = 1 and S_144 = 1; otherwise 0
   inputs: IL12 [cytosol] (activates), Cell_Dendritic_Leishmania [cytosol] (activates), Cell_CD4_Naive [cytosol] (activates)
- Cell_Epithelial_helminth [cytosol]: level 1 if S_50 = 1 and S_142 = 1 and not (S_99 = 1 or S_83 = 1 or S_13 = 1); otherwise 0
   inputs: Cell_Epithelial_Healthy [cytosol] (activates), Larvae_Helminth [extracellular] (activates), Cell_Th2_Helminth [cytosol] (inhibits), IgG [cytosol] (inhibits), IgE [cytosol] (inhibits)
   Larvae helminth infect epithelial cells
- Cell_B_IAV [cytosol]: level 1 if S_70 = 1 and S_60 = 1 or S_79 = 1; otherwise 0
   inputs: Cell_Th2_IAV [cytosol] (activates), Cell_Dendritic_IAV [cytosol] (activates), Cell_B_Healthy [cytosol] (activates)
   APCs or Th2 activate B cells IAV
- Cell_Dendritic_Healthy [cytosol]: level 1 if S_145 = 1 or S_6 = 1 or S_144 = 1 or S_4 = 1 and S_147 = 1; otherwise 0
   inputs: DaughterCells_CandidaAlbicans [cytosol] (activates), Cell_Dendritic_Leishmania [cytosol] (activates), Param_HealthyState7 [cytosol] (activates), Cell_Dendritic_Healthy [cytosol] (activates), Cell_Dendritic_PF [cytosol] (activates)
   Dendritic cells has MHC II protein on its surface for antigen to bind.
- Cell_LC_HPV [cytosol]: level 1 if S_78 = 1 and S_36 = 1; otherwise 0
   inputs: Cell_LC_Healthy [cytosol] (activates), Cell_Keratinocytes_HPV [cytosol] (activates)
   LCs take up viral antigen in the form of virus particles plus viral proteins and nucleic acids released from infected and dead keratinocytes. KC readily upregulate the production and secretion of chemokines (CCL2, CCL3, CCL4, CCL5, CCL20, CCL27, CXCL8, CXCL9, CXCL10, and CXCL11) in response to danger signals. Langerhans cell (LC) precursors are recruited to the epidermis by CCL20 constitutively expressed by KC
- Cell_Dendritic_PF [cytosol]: level 1 if S_122 = 1 and (S_133 = 1 and S_4 = 1 or S_113 = 1 and S_4 = 1) or S_4 = 1 and S_87 = 1; otherwise 0
   inputs: IFNg [cytosol] (activates), Cell_Th1_PF [cytosol] (activates), Cell_NK_PF [cytosol] (activates), Cell_Dendritic_Healthy [cytosol] (activates), Cell_Erythrocyte_PF [cytosol] (activates)
   Healthy Dendritic cells activate Plasmodium Falciparum Dendritic cells when Erythrocyte PF is active.
- Cell_NK_IAV [cytosol]: level 1 if S_21 = 1 and S_118 = 1; otherwise 0
   inputs: Cell_NK_Healthy [cytosol] (activates), Cell_Epithelial_IAV [cytosol] (activates)
- Cell_Th1_IAV [cytosol]: level 1 if S_49 = 1 and S_123 = 1 and S_60 = 1; otherwise 0
   inputs: IL12 [cytosol] (activates), IL10 [cytosol] (inhibits), Cell_Dendritic_IAV [cytosol] (activates), TGFB [cytosol] (inhibits), Cell_CD4_Naive [cytosol] (activates)
- IL25 [cytosol]: level 1 if S_34 = 1 or S_2 = 1; otherwise 0
   inputs: Cell_Endothelial_Helminth [cytosol] (activates), Cell_Epithelial_helminth [cytosol] (activates)
- Cell_Basophil_Healthy [cytosol]: level 1 if S_100 = 1; otherwise 0
   inputs: Param_HealthyState11 [cytosol] (activates)
- Apoptotic_Epithelial_IAV [cytosol]: level 1 if S_118 = 1; otherwise 0
   inputs: Cell_Epithelial_IAV [cytosol] (activates)
   Apoptosis induction is an antiviral host response, however, influenza A virus (IAV) infection promotes host cell death.
- Cell_ILC2_Healthy [cytosol]: level 1 if S_43 = 1; otherwise 0
   inputs: Param_HealthyState5 [cytosol] (activates)
- IgG [cytosol]: level 1 if S_138 = 1 or S_152 = 1 or S_53 = 1 or S_3 = 1 or S_72 = 1; otherwise 0
   inputs: Cell_B_EBOV [cytosol] (activates), Cell_B_IAV [cytosol] (activates), Cell_B_PF [cytosol] (activates), Cell_B_Helminth [cytosol] (activates), Cell_B_HIV [cytosol] (activates)
   IgG molecules are created and released by plasma B cells
- Cell_Neutrophil_Mtb [cytosol]: level 1 if S_29 = 1 and S_88 = 1 or S_154 = 1 and S_88 = 1; otherwise 0
   inputs: Rep_Mtb [cytosol] (activates), Bacterium_Mtb [extracellular] (activates), Cell_Neutrophil_Healthy [cytosol] (activates)
   Bacteria Mtb activates Neutrophil Mtb when Neutrophil healthy is activated.
- IFNb [cytosol]: level 1 if S_128 = 1 or S_32 = 1 and S_68 = 1; otherwise 0
   inputs: Cell_pDendritic_HIV [cytosol] (activates), Cell_CD8_HIV [cytosol] (activates), Cell_cDendritic [cytosol] (activates)
- IL5 [cytosol]: level 1 if S_99 = 1 or S_69 = 1 or S_79 = 1; otherwise 0
   inputs: Cell_ILC2_Helminth [cytosol] (activates), Cell_Th2_IAV [cytosol] (activates), Cell_Th2_Helminth [cytosol] (activates)
   Th2 cells secrete the cytokines IL-4, IL-5, IL-10 and IL-13, which effect humoral immunity to helminthic parasites and are responsible for immune responses to persistent antigens, for instance allergens
- Cell_NKT_Helminth [cytosol]: level 1 if S_137 = 1 and S_142 = 1; otherwise 0
   inputs: Larvae_Helminth [extracellular] (activates), Cell_NKT_Resting [cytosol] (activates)
   eggs induce the expansion of NKT (natural killer T) cells
- Cell_Dendritic_EBOV [cytosol]: level 1 if S_4 = 1 and (S_55 = 1 or S_106 = 1) and not (S_13 = 1); otherwise 0
   inputs: PV_EBOV [cytosol] (activates), Virus_EBOV [extracellular] (activates), Cell_CD8_EBOV [cytosol] (inhibits), Cell_Dendritic_Healthy [cytosol] (activates), IgG [cytosol] (inhibits)
   In the absence of external stimuli, DCs exist in a resting state in which they have only a limited ability to prime naive T cells. However, in response to infection, DCs undergo many phenotypic and functional changes, which coordinately result in an improved ability to interact with T cells and promote T cell clonal expansion and differentiation. This conversion of resting DCs into effector APCs is often loosely termed DC activation.
- Cell_Th1_EBOV [cytosol]: level 1 if S_49 = 1 and S_123 = 1 and S_18 = 1; otherwise 0
   inputs: IL12 [cytosol] (activates), Cell_Dendritic_EBOV [cytosol] (activates), IL10 [cytosol] (inhibits), Cell_CD4_Naive [cytosol] (activates)
   IL12 activate Th1 ebola
- Cell_NK_Healthy [cytosol]: level 1 if S_43 = 1; otherwise 0
   inputs: Param_HealthyState5 [cytosol] (activates)
- TGFB [cytosol]: level 1 if S_77 = 1 and S_133 = 1 or S_39 = 1 or S_36 = 1; otherwise 0
   inputs: Cell_Th1_PF [cytosol] (activates), Cell_Treg_PF [cytosol] (activates), Cell_Keratinocytes_HPV [cytosol] (activates), Cell_Epithelial_CandidaAlbicans [cytosol] (activates)
   TGF-β is secreted by many cell types, including macrophages
- GM_CSF [cytosol]: level 1 if S_39 = 1; otherwise 0
   inputs: Cell_Epithelial_CandidaAlbicans [cytosol] (activates)
- Cell_Dendritic_Helminth [cytosol]: level 1 if S_2 = 1 or S_34 = 1; otherwise 0
   inputs: Cell_Endothelial_Helminth [cytosol] (activates), Cell_Epithelial_helminth [cytosol] (activates), Cell_Th2_Helminth [cytosol] (inhibits), IgE [cytosol] (inhibits)
- IL22 [cytosol]: level 1 if S_26 = 1 or S_133 = 1; otherwise 0
   inputs: Cell_Th17_CandidaAlbicans [cytosol] (activates), Cell_Th1_PF [cytosol] (activates)
   IL-22, a member of the IL-10 family, is preferentially produced by terminally differentiated Th17 cells, and thus it has been considered an effector cytokine of Th17 cells. IL-22 is also expressed by other immune cell subsets, including for example, Th1 cells, CD8+ T cells, NK-22 subset of natural killer cells, and CD11c+ dendritic cells (DCs).
- Cell_Th17_CandidaAlbicans [cytosol]: level 1 if S_49 = 1 and S_140 = 1; otherwise 0
   inputs: Cell_Dendritic_CandidaAlbicans [cytosol] (activates), Cell_CD4_Naive [cytosol] (activates)
   When CD4+ T helper (Th) cells encounter microbial antigens presented by antigen presenting cells, they are activated and differentiate into two functionally distinct subsets
- Cell_Basophil_Helminth [cytosol]: level 1 if S_10 = 1 and S_34 = 1 or S_10 = 1 and S_2 = 1; otherwise 0
   inputs: Cell_Endothelial_Helminth [cytosol] (activates), Cell_Epithelial_helminth [cytosol] (activates), Cell_Basophil_Healthy [cytosol] (activates)
   IL1 and IL8 cooperatively positively regulates Basophil [1]. or IL1, IL3, IL4 and IL8 cooperatively positively regulates Basophil [1]. or IL4 independently positively regulates Basophil [1].
- Cell_Eosinophil_Healthy [cytosol]: level 1 if S_57 = 1; otherwise 0
   inputs: Param_HealthyState9 [cytosol] (activates)
- Cell_Macrophage_Healthy [cytosol]: level 1 if S_43 = 1 or S_52 = 1 or S_30 = 1 and not (S_154 = 1 or S_96 = 1 or S_153 = 1); otherwise 0
   inputs: Rep_Mtb [cytosol] (inhibits), PV_HIV [cytosol] (inhibits), Cell_Macrophage_PF [cytosol] (activates), Param_HealthyState5 [cytosol] (activates), Promastigotes_Leishmania [extracellular] (inhibits), Cell_Macrophage_Healthy [cytosol] (activates)
   Promastigotes infects macrophage cells
- Cell_Monocytes_Healthy [cytosol]: level 1 if S_145 = 1 or S_43 = 1; otherwise 0
   inputs: Param_HealthyState5 [cytosol] (activates), Param_HealthyState7 [cytosol] (activates)
- Cell_cDendritic [cytosol]: level 1 if S_145 = 1; otherwise 0
   inputs: Param_HealthyState7 [cytosol] (activates)
- ROS [cytosol]: level 1 if S_56 = 1 or S_95 = 1 or S_122 = 1; otherwise 0
   inputs: Cell_Neutrophil_Leishmania [cytosol] (activates), IFNg [cytosol] (activates), Cell_Macrophage_Leishmania [cytosol] (activates)
- Cell_Endothelial_Helminth [cytosol]: level 1 if S_97 = 1 and S_142 = 1 and not (S_13 = 1 or S_83 = 1 or S_99 = 1); otherwise 0
   inputs: Cell_Endothelial_Healthy [cytosol] (activates), Larvae_Helminth [extracellular] (activates), IgG [cytosol] (inhibits), Cell_Th2_Helminth [cytosol] (inhibits), IgE [cytosol] (inhibits)
- IL27 [cytosol]: level 1 if S_47 = 1 or S_133 = 1; otherwise 0
   inputs: Cell_Th1_PF [cytosol] (activates), Cell_Macrophage_Mtb [cytosol] (activates)
   IL-27, strongly induced by MTB in human macrophages
- Cell_Keratinocytes_HPV [cytosol]: level 1 if S_76 = 1 and S_67 = 1 or S_115 = 1 and S_36 = 1; otherwise 0
   inputs: Cell_pKeratinocytes [cytosol] (activates), IL10 [cytosol] (activates), Cell_Keratinocytes_HPV [cytosol] (activates), Cell_Keratinocytes_Healthy [cytosol] (activates)
   The virus infects a primitive basal keratinocyte (probably a stem cell) via microabrasion of the mucosal epithelium. The type 1 interferons, IFN- and IFN-, have antiviral, antiproliferative, antiangiogenic, and immunostimulatory properties,
- Param_HealthyState4 [cytosol]: level 1 if S_112 = 1; otherwise 0
   inputs: HealthyState [extracellular] (activates)
   HealthyState component activate a parameter node4
- Cell_Epithelial_CandidaAlbicans [cytosol]: level 1 if S_50 = 1 and S_147 = 1 and not (S_81 = 1 or S_25 = 1 or S_45 = 1); otherwise 0
   inputs: DaughterCells_CandidaAlbicans [cytosol] (activates), Cell_Epithelial_Healthy [cytosol] (activates), IL17A [cytosol] (inhibits), IL22 [cytosol] (inhibits), Cell_Neutrophil_CandidaAlbicans [cytosol] (inhibits)
   Infection of epithelial cells by C. albicans results in the production of cytokines and chemokines which recruit and activate various other immune cells. IL-8 recruits circulating neutrophils (PMNs) that are in turn activated by a variety of cytokines including GM-CSF, G-CSF, and IL-1 family members. Activated PMNs produce TNF among other cytokines, which affect epithelial gene transcription. TGF is produced constitutively by epithelial cells and will act with IL-1 and IL-6 to induce T cell differentiation to the Th17 phenotype. Mucosal homing cells including Th17 T cells and activating dendri
- Cell_Eosinophil_Helminth [cytosol]: level 1 if S_28 = 1 and S_16 = 1; otherwise 0
   inputs: Cell_Eosinophil_Healthy [cytosol] (activates), Cell_Th2_Helminth [cytosol] (inhibits), IgE [cytosol] (inhibits), IL5 [cytosol] (activates)
- Cell_NK_HPV [cytosol]: level 1 if S_21 = 1 and S_36 = 1; otherwise 0
   inputs: Cell_NK_Healthy [cytosol] (activates), Cell_Keratinocytes_HPV [cytosol] (activates)
   KC readily upregulate the production and secretion of chemokines (CCL2, CCL3, CCL4, CCL5, CCL20, CCL27, CXCL8, CXCL9, CXCL10, and CXCL11) in response to danger signals. and CCL5 attracts NK cells,
- PV_HPV [cytosol]: level 1 if S_36 = 1 and not (S_94 = 1); otherwise 0
   inputs: Cell_CD8_HPV [cytosol] (inhibits), Cell_Keratinocytes_HPV [cytosol] (activates)
- Param_HealthyState5 [cytosol]: level 1 if S_63 = 1 and S_37 = 1; otherwise 0
   inputs: Param_HealthyState4 [cytosol] (activates), Param_HealthyState3 [cytosol] (activates)
   Healthy State Parameter3 and 4 activates Healthy State Parameter5
- Cell_CD4_HIV_infected [cytosol]: level 1 if S_49 = 1 and (S_153 = 1 or S_61 = 1 or S_158 = 1) and not (S_122 = 1); otherwise 0
   inputs: PV_HIV [cytosol] (activates), Cell_LC_HIV [cytosol] (activates), IFNg [cytosol] (inhibits), Virus_HIV [extracellular] (activates), Cell_CD4_Naive [cytosol] (activates)
   CD4 HIV is activated by HIV in the presence of Healthy CD4 cells.
- Cell_Neutrophil_CandidaAlbicans [cytosol]: level 1 if S_88 = 1 and (S_23 = 1 and S_92 = 1 and S_86 = 1 and S_110 = 1 or S_81 = 1); otherwise 0
   inputs: GM_CSF [cytosol] (activates), G_CSF [cytosol] (activates), IL8 [cytosol] (activates), IL17A [cytosol] (activates), Cell_Neutrophil_Healthy [cytosol] (activates), IL1 [cytosol] (activates)
   IL-8 recruits circulating neutrophils (PMNs) that are in turn activated by a variety of cytokines including GM-CSF, G-CSF, and IL-1 family members. Infection of epithelial cells by C. albicans results in the production of cytokines and chemokines which recruit and activate various other immune cells. IL-8 recruits circulating neutrophils (PMNs) that are in turn activated by a variety of cytokines including GM-CSF, G-CSF, and IL-1 family members. Activated PMNs produce TNF among other cytokines, which affect epithelial gene transcription. TGF is produced constitutively by epithelial cells and w
- Param_HealthyState2 [cytosol]: level 1 if S_162 = 1; otherwise 0
   inputs: Param_HealthyState1 [cytosol] (activates)
   Healthy State Parameter1 activate Healthy State Parameter2
- Cell_Macrophage_Mtb [cytosol]: level 1 if S_30 = 1 and (S_154 = 1 or S_29 = 1); otherwise 0
   inputs: Rep_Mtb [cytosol] (activates), Bacterium_Mtb [extracellular] (activates), Cell_Macrophage_Healthy [cytosol] (activates)
   Mtb activates Macrophage Mtb when Macrophage healthy is activated.
- Cell_CD4_Naive [cytosol]: level 1 if S_112 = 1 and not (S_44 = 1) or S_49 = 1 and not (S_44 = 1); otherwise 0
   inputs: HealthyState [extracellular] (activates), Cell_CD4_HIV_infected [cytosol] (inhibits), Cell_CD4_Naive [cytosol] (activates)
- Cell_Epithelial_Healthy [cytosol]: level 1 if S_102 = 1 and not (S_2 = 1); otherwise 0
   inputs: Cell_Epithelial_helminth [cytosol] (inhibits), epithelial_set [extracellular] (activates), Cell_Epithelial_CandidaAlbicans [cytosol] (inhibits)
   Myeloid cell activation by lipopolysaccharides (LPS) involves two proteins, plasma LPS-binding protein (LBP) and cell-membrane CD14. CD14 (sCD14) is required for activation of endothelial and epithelial cells by LPS. LPS-LBP complexes transfer LPS to sCD14, and the LPS-sCD14 complexes then bind to a cellular receptor. Several factors such as transforming growth factor-beta and endothelin have been shown to regulate airway epithelial cell functions through an autocrine mechanism.
- PAF [cytosol]: level 1 if S_95 = 1; otherwise 0
   inputs: Cell_Neutrophil_Leishmania [cytosol] (activates)
- Cell_Macrophage_PF [cytosol]: level 1 if S_30 = 1 and S_87 = 1 or S_30 = 1 and S_87 = 1; otherwise 0
   inputs: Cell_Th1_PF [cytosol] (activates), IL10 [cytosol] (inhibits), Cell_Erythrocyte_PF [cytosol] (activates), Cell_Macrophage_Healthy [cytosol] (activates)
   Macrophage activation occurs in response to products derived from or associated with parasitic infections, such as parasitic antigen and interleukins (IL)-4 and -13, and promotes antiparasitic functionalities as well as those involved in tissue repair and remodeling Plasmodium Falciparum Erythrocyte activate Macrophage PF when healthy macrophage cells is active
- Cell_B_HIV [cytosol]: level 1 if S_70 = 1 and S_103 = 1 and not (S_44 = 1); otherwise 0
   inputs: Cell_CD4_HIV_infected [cytosol] (inhibits), Cell_CD4_HIV [cytosol] (activates), Cell_B_Healthy [cytosol] (activates)
- MIP1a [cytosol]: level 1 if S_108 = 1; otherwise 0
   inputs: Cell_Macrophage_EBOV [cytosol] (activates)
   Monocyte-derived human macrophages and peripheral blood mononuclear cells infected with ebola virus secrete MIP-1alpha and TNF-alpha
- PV_EBOV [cytosol]: level 1 if S_111 = 1 and not (S_159 = 1 or S_13 = 1) or S_71 = 1 and not (S_159 = 1 or S_13 = 1) or S_18 = 1 and not (S_159 = 1 or S_13 = 1) or S_108 = 1 and not (S_159 = 1 or S_13 = 1); otherwise 0
   inputs: Cell_Monocytes_EBOV [cytosol] (activates), Cell_Dendritic_EBOV [cytosol] (activates), TNFa [cytosol] (inhibits), IgG [cytosol] (inhibits), Cell_Hepatocytes_EBOV [cytosol] (activates), Cell_Macrophage_EBOV [cytosol] (activates)
- Cell_Macrophage_Leishmania [cytosol]: level 1 if S_30 = 1 and (S_96 = 1 or S_117 = 1) and not (S_93 = 1 or S_33 = 1 or S_115 = 1); otherwise 0
   inputs: ROS [cytosol] (inhibits), IL10 [cytosol] (inhibits), Promastigotes_Leishmania [extracellular] (activates), Cell_Macrophage_Healthy [cytosol] (activates), Amastgotes_Leishmania [cytosol] (activates), iNOS [cytosol] (inhibits)
   Macrophage activation occurs in response to products derived from or associated with parasitic infections, such as parasitic antigen and interleukins (IL)-4 and -13, and promotes antiparasitic functionalities as well as those involved in tissue repair and remodeling
- Param_HealthyState9 [cytosol]: level 1 if S_145 = 1 and S_98 = 1; otherwise 0
   inputs: Param_HealthyState8 [cytosol] (activates), Param_HealthyState7 [cytosol] (activates)
   Healthy State Parameter7 and 8 activate Healthy State Parameter9
- IL33 [cytosol]: level 1 if S_2 = 1 or S_34 = 1; otherwise 0
   inputs: Cell_Endothelial_Helminth [cytosol] (activates), Cell_Epithelial_helminth [cytosol] (activates)
- IL4 [cytosol]: level 1 if S_40 = 1 or S_17 = 1 or S_79 = 1 or S_99 = 1 or S_27 = 1; otherwise 0
   inputs: Cell_Th2_IAV [cytosol] (activates), Cell_Eosinophil_Helminth [cytosol] (activates), Cell_NKT_Helminth [cytosol] (activates), Cell_Th2_Helminth [cytosol] (activates), Cell_Basophil_Helminth [cytosol] (activates)
   Th2 cells secrete the cytokines IL-4, IL-5, IL-10 and IL-13, which effect humoral immunity to helminthic parasites and are responsible for immune responses to persistent antigens, for instance allergens T cells, NK cells, Basophils and Mast cells produce IL-4 basophils, natural killer T (NKT) cells, eosinophils and group 2 innate lymphoid cells (ILC2s) function as accessory cells by producing the key TH2-regulating cytokine IL-4
- Cell_Dendritic_IAV [cytosol]: level 1 if S_4 = 1 and (S_80 = 1 or S_11 = 1 or S_20 = 1); otherwise 0
   inputs: PV_IAV [cytosol] (activates), Cell_Dendritic_Healthy [cytosol] (activates), Apoptotic_Epithelial_IAV [cytosol] (activates), Virus_IAV [extracellular] (activates)
- Cell_LC_HIV [cytosol]: level 1 if S_78 = 1 and S_158 = 1; otherwise 0
   inputs: Virus_HIV [extracellular] (activates), Cell_LC_Healthy [cytosol] (activates)
- Param_HealthyState6 [cytosol]: level 1 if S_112 = 1; otherwise 0
   inputs: HealthyState [extracellular] (activates)
   HealthyState component activate a parameter node6
- Param_HealthyState3 [cytosol]: level 1 if S_46 = 1 and S_162 = 1; otherwise 0
   inputs: Param_HealthyState2 [cytosol] (activates), Param_HealthyState1 [cytosol] (activates)
   Healthy State Parameter1 and 2 activates Healthy State Parameter3
- IgA [cytosol]: level 1 if S_53 = 1 or S_3 = 1; otherwise 0
   inputs: Cell_B_IAV [cytosol] (activates), Cell_B_HIV [cytosol] (activates)
   The high prevalence of IgA in mucosal areas is a result of a cooperation between plasma cells that produce polymeric IgA (pIgA), and mucosal epithelial cells that express an immunoglobulin receptor called the polymeric Ig receptor (pIgR). IL-9 promotes the production of Igs by B cells
- IL13 [cytosol]: level 1 if S_79 = 1 or S_69 = 1 or S_99 = 1; otherwise 0
   inputs: Cell_ILC2_Helminth [cytosol] (activates), Cell_Th2_IAV [cytosol] (activates), Cell_Th2_Helminth [cytosol] (activates)
   Th2 cells secrete the cytokines IL-4, IL-5, IL-10 and IL-13, which effect humoral immunity to helminthic parasites and are responsible for immune responses to persistent antigens, for instance allergens
- Cell_CD8_EBOV [cytosol]: level 1 if S_155 = 1 and S_18 = 1 and not (S_115 = 1); otherwise 0
   inputs: Cell_Dendritic_EBOV [cytosol] (activates), IL10 [cytosol] (inhibits), Cell_CD8_Naive [cytosol] (activates)
   dendritic ebola activate cd8 ebola
- Cell_pKeratinocytes [cytosol]: level 1 if S_76 = 1 and S_48 = 1; otherwise 0
   inputs: Virus_HPV [extracellular] (activates), Cell_Keratinocytes_Healthy [cytosol] (activates)
- Cell_CD8_HIV [cytosol]: level 1 if S_49 = 1 and S_120 = 1 and not (S_114 = 1); otherwise 0
   inputs: Cell_Dendritic_HIV [cytosol] (activates), Cell_Treg_HIV [cytosol] (inhibits), Cell_CD4_Naive [cytosol] (activates)
   CD4 HIV is activated by HIV in the presence of Healthy CD4 cells.